Caption: Meiotic response to asynapsis in female. Several mechanisms are proposed to be responsible for eliminating Spo11 −/− oocytes. MSUC might trigger an unknown checkpoint signaling pathway in these oocytes or silence essential genes for development, leading to oocyte apoptosis. In parallel, in response to SPO11-independent DSBs, CHK2-mediated DNA damage signaling, which partially overlaps the recombination checkpoint pathway, also contributes to the elimination of Spo11 −/− oocytes.
Paper: Genetic control of meiosis surveillance mechanisms in mammals. Yan Huang, et al. Front Cell Dev Biol. 2023;11:1127440. PMC9996228, F4
Pathway figure: Genetic control of meiosis surveillance mechanisms in mammals
